ATP11AUN
Organism: Homo sapiens
Identifier: Q6ZP68
Protein name: Putative protein ATP11AUN

Regulation collected from pathway and interaction resources:
E2F4 (Transcription factor E2F4) regulates transcription of ATP11AUN [HTRIdb; PMID 17531812]